Compound: Nilutamide
KEGG compound C08164

Properties
  Formula: C12H10F3N3O4
  Exact mass: 317.0623
  Mol weight: 317.22

Comment
  Same as: D00965

Cross-references
  CAS: 63612-50-0
  PubChem: 10364
  ChEBI: 7573
  J-GLOBAL: J33.120A
